Pkhd1 (MGI:MGI:2155808)
GO-CAM causal activity model. Organism: Mus musculus.

Annotated activities:
- Pkhd1 acts causally upstream of or within kidney development [PMID 15067314]
- Pkhd1 acts causally upstream of or within cilium assembly [PMID 18235088]
- Pkhd1 has protein binding; input Pkd2 [PMID 18235088]
- Pkhd1 has protein binding; input Arf4 [PMID 24586199]
- Pkhd1 has protein binding [PMID 28154160]
Other statements:
- Pkhd1 (located in 9+0 non-motile cilium) [PMID 24586199]
- Pkhd1 (located in cilium) [PMID 28154160]